# norVW

Organism: Escherichia coli K-12 MG1655
Source: RegulonDB 14.5
Location: 2832476-2835045, forward strand
Promoter sequences: the transcription start is the capital letter

Genes in order:
1. norV (b2710): anaerobic nitric oxide reductase flavorubredoxin
2. norW (b2711): NADH:flavorubredoxin reductase

Transcription units:
- norV, norW, from promoter norVp (sigma54), start -37 from norV, sequence ttatttatagagtaaaaacaatcagataaaaaactggcacgcaatctgcaattagcaagaCatctttttagaacacgctga; activated by IHF, NorR; repressed by NarP-phosphorylated, NarL-phosphorylated, IHF, FNR. Strong evidence, PMID 12142437, 12529359, 12586421, 15694381.
